The 4 TMS TMEM128 (TMEM128) Family (TC 9.B.202)

Transporter Classification Database family. Class 9: Incompletely Characterized Transport Systems; subclass 9.B: Putative transport proteins.

This family includes Optoptrin1-formation of the inner ear. These proteins are of 100 - 200 aas with 4 TMSs.